Bacillus thuringiensis infection
KEGG disease H01399
Category: Bacterial infectious disease

Bacillus thuringiensis is a close taxonomic relative of Bacillus cereus and an insect pathogen that is widely used as a biopesticide. Additionally, this bacterium is known to induce myonecrosis in immunosuppressed mice after cutaneous infection. Human infection is unusual, and apart from gastrointestinal tract infections or those following laboratory contamination, there are only two clinical reports of B. thuringiensis infection. Both the cases were isolated from severe human tissue necrosis by burn wounds or severe war wounds.

## Pathogens
  Bacillus thuringiensis

## Classification
  Genome-based classification of infectious diseases > Bacterial infections > Infections caused by Gram-positive bacteria

## References
  Damgaard PH et al. Characterization of Bacillus thuringiensis isolated from infections in burn wounds. FEMS Immunol Med Microbiol 18:47-53 (1997) PMID:9215586
  Hernandez E et al. Bacillus thuringiensis serotype H34 isolated from human and insecticidal strains serotypes 3a3b and H14 can lead to death of immunocompetent mice after pulmonary infection. FEMS Immunol Med Microbiol 24:43-7 (1999) doi:10.1111/j.1574-695X.1999.tb01263.x
  Hernandez E et al. Bacillus thuringiensis subsp. konkukian (serotype H34) superinfection: case report and experimental evidence of pathogenicity in immunosuppressed mice. J Clin Microbiol 36:2138-9 (1998) PMID:9650985
